Cis-Delta7-tetradecenoyl-ACPs (cpd26727) in ModelSEED biochemistry

formula C25H43N2O8PRS, charge -2; SMILES *[NH2+][C@@H](COP(=O)([O-])OCC(C)(C)[C@@H](O)C(=O)NCCC(=O)NCCSC(=O)CCCCC/C=C\CCCCCC)C(*)=O

Synonyms: O-(S-7Z-tetradecenoylpantetheine-4'-phosphoryl)-L-serine residue; a (7Z)-tetradec-7-enoyl-[acp]; a cis-delta7-tetradecenoyl-[acp]

MetaCyc Cis-Delta7-tetradecenoyl-ACPs; ChEBI 138405

Formed in:
- NADPH + H+ + Trans-D3-cis-D7-tetradecenoyl-ACPs <=> NADP + Cis-Delta7-tetradecenoyl-ACPs (rxn21011, EC 1.3.1.10)
Consumed in:
- 2 H+ + Malonyl-acyl-carrierprotein- + Cis-Delta7-tetradecenoyl-ACPs <=> CO2 + ACP + 3-oxo-cis-D9-hexadecenoyl-ACPs (rxn21012, EC 2.3.1.41)
- NAD + Cis-Delta7-tetradecenoyl-ACPs <=> NADH + Trans-D2-cis-D7-tetradecenoyl-ACPs (rxn47308)